3,4,3',4'-tetrachlorobiphenyl
Delphinapterus leucas, Comparative Toxicogenomics Database, MeSH C028451

3,4,3',4'-tetrachlorobiphenyl binds to protein:
- AHR (PMID 20728228)
